Thiamine diphosphate biosynthesis in Burkholderia cenocepacia (strain HI2424)

Class: Cofactor biosynthesis

Member: Phosphomethylpyrimidine synthase, gene thiC (Bcen2424_1223), UniProt A0K648, EC 4.1.99.17
  5-amino-1-(5-phospho-beta-D-ribosyl)imidazole + S-adenosyl-L-methionine = 4-amino-2-methyl-5-(phosphooxymethyl)pyrimidine + CO + 5'-deoxyadenosine + formate + L-methionine + 3 H(+) [RHEA:24840]
  Cofactors: [4Fe-4S] cluster
  Function: Catalyzes the synthesis of the hydroxymethylpyrimidine phosphate (HMP-P) moiety of thiamine from aminoimidazole ribotide (AIR) in a radical S-adenosyl-L-methionine (SAM)-dependent reaction.
  Evidence for the pathway: by sequence model
